bilirubin oxidase
EC 1.3.3.5
Class: Oxidoreductases > Acting on the CH-CH group of donors > With oxygen as acceptor
Systematic name: bilirubin:oxygen oxidoreductase
Also called: bilirubin oxidase M-1

[Reaction]
2 bilirubin + O2 = 2 biliverdin + 2 H2O

[Reactions in KEGG]
2 Bilirubin + Oxygen <=> 2 Biliverdin + 2 H2O (R02394)

[Substrates]
bilirubin; O2

[Products]
biliverdin; H2O

[Pathways]
Porphyrin metabolism (map00860)
Biosynthesis of secondary metabolites (map01110)

[Orthologs]
bilirubin oxidase (K08100)

[History]
EC 1.3.3.5 created 1984

[References]
Murao et al. A new enzyme bilirubin oxidase produced by Myrothecium verrucaria MT-1. Agric Biol Chem 45:2383-2384 (1981)
Tanaka et al. Reaction of bilirubin oxidase produced by Myrothecium verrucaria MT-1. Agr. Biol Chem 49:843-844 (1985)
